Pathway: 5-phospho-alpha-D-ribose 1-diphosphate biosynthesis
Organism: Xanthomonas citri pv. citri (strain 306)

Class: Metabolic intermediate biosynthesis

Sub-pathway: 5-phospho-alpha-D-ribose 1-diphosphate from D-ribose 5-phosphate (route I)
Step 1 of 1: Ribose-phosphate pyrophosphokinase, gene prs (XAC0950), UniProt Q8PNU0, EC 2.7.6.1
  D-ribose 5-phosphate + ATP = 5-phospho-alpha-D-ribose 1-diphosphate + AMP + H(+) [RHEA:15609]
  Cofactors: Mg(2+)
  Location: Cytoplasm
  Evidence for the pathway: by sequence model
